SK&F 82958
Macaca fascicularis, Comparative Toxicogenomics Database, MeSH C071262

Interactions in context:
- SK&F 82958 promotes the reaction [1-Methyl-4-phenyl-1,2,3,6-tetrahydropyridine results in increased expression of PDYN mRNA] (PMID 9930741)
